Phenylalanine, tyrosine and tryptophan biosynthesis in Arabidopsis thaliana
Subsystem of Published model iRS1597, a genome-scale metabolic model of Arabidopsis thaliana. It holds 17 reactions and 24 genes.
The model file names no subsystems; reactions are grouped by the subsystem or pathway that their identifiers have in BiGG, VMH, KEGG or MetaCyc, so a group may be only a fragment of its pathway.

reaction | equation | compartment | EC | gene rule | PMID
R01627_c: 3-Dehydroshikimate hydro-lyase | 3-Dehydroshikimate <-> H2O + 3,4-Dihydroxybenzoate | cytoplasm | - | AT2G22230 | -
R01714_c: 5-O-(1-Carboxyvinyl)-3-phosphoshikimate phosphate-lyase | 5-O-(1-Carboxyvinyl)-3-phosphoshikimate -> Orthophosphate + Chorismate | cytoplasm | - | EMB1144 [AT1G48850] | -
R01715_c: Chorismate pyruvatemutase | Prephenate <-> Chorismate | cytoplasm | - | CM3 [AT1G69370] and CM1 [AT3G29200] and CM2 [AT5G10870] | -
R00985_c: chorismate pyruvate-lyase (amino-accepting; anthranilate-forming) | NH3 + Chorismate -> H2O + Pyruvate + Anthranilate | cytoplasm | - | ((AT3G55870 and ASA1 [AT5G05730]) and (AT1G24807 and AT1G24909 and ASB1 [AT1G25220] and AT5G57890)) or ASA2 [AT2G29690] | -
R01073_c: N-(5-Phospho-D-ribosyl)anthranilate:pyrophosphate | Anthranilate + 5-Phospho-alpha-D-ribose 1-diphosphate <-> Diphosphate + N-(5-Phospho-D-ribosyl)anthranilate | cytoplasm | - | TRP1 [AT5G17990] | -
R03509_c: N-(5-Phospho-beta-D-ribosyl)anthranilate ketol-isomerase | N-(5-Phospho-D-ribosyl)anthranilate -> 1-(2-Carboxyphenylamino)-1-deoxy-D-ribulose 5-phosphate | cytoplasm | - | PAI1 [AT1G07780] or PAI3 [AT1G29410] or PAI2 [AT5G05590] | -
R01728_c: Prephenate:NAD+ oxidoreductase(decarboxylating) | NAD+ + Prephenate -> NADH + CO2 + 3-(4-Hydroxyphenyl)pyruvate | cytoplasm | - | - | -
R02340_c: (1S,2R)-1-C-(indol-3-yl)glycerol 3-phosphate | D-Glyceraldehyde 3-phosphate + Indole <-> Indoleglycerol phosphate | cytoplasm | - | - | -
R03508_c: 1-(2-Carboxyphenylamino)-1-deoxy-D-ribulose-5-phosphate | H2O + CO2 + Indoleglycerol phosphate -> H+ + 1-(2-Carboxyphenylamino)-1-deoxy-D-ribulose 5-phosphate | cytoplasm | - | AT5G48220 | -
R03084_c: 3-Dehydroquinate hydro-lyase | H2O + 3-Dehydroshikimate <-> 3-Dehydroquinate | cytoplasm | - | ENO1 [AT1G74030] or LOS2 [AT2G36530] | -
R03083_c: 2-Dehydro-3-deoxy-D-arabino-heptonate 7-phosphate phosphate-lyase | Orthophosphate + 3-Dehydroquinate -> 2-Dehydro-3-deoxy-D-arabino-heptonate 7-phosphate | cytoplasm | - | AT5G66120 | -
R01826_c: Phosphoenolpyruvate:D-erythrose-4-phosphate | Orthophosphate + 2-Dehydro-3-deoxy-D-arabino-heptonate 7-phosphate -> H2O + Phosphoenolpyruvate + D-Erythrose 4-phosphate | cytoplasm | - | AT1G22410 | -
R03460_c: Phosphoenolpyruvate:3-phosphoshikimate | Orthophosphate + 5-O-(1-Carboxyvinyl)-3-phosphoshikimate <-> Phosphoenolpyruvate + Shikimate 3-phosphate | cytoplasm | - | AT1G48860 | -
R02412_c: ATP:shikimate 3-phosphotransferase | ADP + 2 H+ + Shikimate 3-phosphate -> ATP + Shikimate | cytoplasm | - | SK1 [AT2G21940] or SK2 [AT4G39540] | -
R06847_c: shikimate:NAD+ 3-oxidoreductase | NADH + H+ + 3-Dehydroshikimate <-> NAD+ + Shikimate | cytoplasm | - | - | -
R00691_c: L-arogenate hydro-lyase (decarboxylating; L-phenylalanine-forming) | L-Arogenate -> H2O + CO2 + L-Phenylalanine | cytoplasm | - | - | -
R01373_c: prephenate hydro-lyase (decarboxylating; phenylpyruvate-forming) | Prephenate <-> H2O + CO2 + Phenylpyruvate | cytoplasm | - | - | -